Pathway figure: Acute lung injury and autophagy pathway
Paper: Autophagy and pulmonary disease. Shi-xia Liao, et al. Ther Adv Respir Dis. 2019 Jan-Dec;13:1753466619890538. PMC6887802, F7
Text mining of the figure suggests these Homo sapiens genes: MTOR, ULK1, ATG13

Caption: Acute lung injury and autophagy pathway. Several pharmacological and nutritional interventions as autophagy initiators/inhibitors affect the nucleation and elongation stages of autophagy. These autophagy promoters/inhibitors such as 3-MA, Cl2, MiR-34a, visfatin, virus, bacteria, and HMGB1 regulate the autophagy level by affecting the expression of beclin-1 and LC3 as well as LKB1/PI3K pathways, and lead to the release of chemokines, ROS, and other cytokines that contribute to ALI. The final effects of these interactions may vary, depending on the outcome of interactions between cell types.ALI, acute lung injury; HMGB1, high-mobility group box-1; LC3, light chain 3; LKB1/PI3K, liver kinase B1/phosphatidylinositol 3-kinase; 3-MA, 3-methyladenine; ROS, reactive oxygen species.
